PRELID2 (Homo sapiens): relations recorded in Comparative Toxicogenomics Database
This database curates links between chemicals and genes. Its gene-to-gene pairs are inferred by rule, often only because both genes are linked to the same chemical, so the cited papers may not show a direct effect.

PRELID2 has its expression controlled by PPARA [PMID 19710929].
PRELID2 has its state changed by AQP7 [PMID 11972053, 32406909]; AQP9 [PMID 11972053, 19341753, 32406909]; AS3MT [PMID 28537708, 32406909]; CTSL [PMID 23968587, 32406909]; GSTO1 [PMID 16930657, 32406909]; PNP [PMID 12928150, 19248796, 32406909]; SLCO1B1 [PMID 16479312, 32406909].
PRELID2 is affected by (-)-epigallocatechin 3-gallate [PMID 22079256]; 17beta-estradiol [PMID 31614463]; N(alpha)-methyl-L-tryptophan [PMID 31054353]; all-trans-retinoic acid [PMID 33167477]; aristolochic acid A [PMID 33212167]; arsenite(3-) [PMID 32406909]; benzo[a]pyrene [PMID 27901495]; bis(2-ethylhexyl) phthalate [PMID 31163220]; butanal [PMID 26079696]; cyclosporin A [PMID 25562108]; dicrotophos [PMID 28302478]; dioxygen [PMID 20880076, 24236059]; paracetamol [PMID 22230336]; pirinixic acid [PMID 19710929]; potassium chromate [PMID 22079256]; propanal [PMID 26079696]; quercetin [PMID 21632981]; thimerosal [PMID 27188386]; valproic acid [PMID 25979313, 29154799].
PRELID2 is in a complex with G3BP1.